SynGO synapse annotation of Fyn
Organism: Mus musculus
Type: Gene Ontology causal activity model
Rationale: Fig. 4 shows impaired LTP in FYN KO mice Literal: "(LTP was impaired in the CAl neurons of hippocampal slices from fyn- mice in both the field EPSP (Fig. 4A) and in the popu- lation spik"..."Whereas weak stimulation strengths during a tetanus produced robust LTP in slices from wild-type mice (149.6 + 18.2 percent), this protocol induced little or no LTP in slices from fyn- mice (108 +/- 7.6 percent) (Fig. 4B). However, when strong intensity stimulation was used during the tetanus, a reduced form of LTP (approxi- mately 50 percent of that observed in slices from wild-type animals) was evident (133 ? 9.3 percent in fyn-; 168.5 +/- 11.6 percent in wild-type) (Fig. 4C)" 9/11/2017 Pim - The activity of the NMDAR is not affected by Fyn: "These experiments suggest that the NMDA receptor in fyn- mice functions normally and that the synaptic depolarization of the postsynaptic cells produced by the input seems adequate to activate the NMDA receptor. We find the results most consistent with a modulatory defect in the sequence of steps subsequent to the activation of the NMDA receptor.". Experimental description: The FYN KO mice were used. Literal form M&M: "To facilitate identification of individual tyrosine kinases involved in LTP, we have examined mice with mutations in the src fyn, yes, and abl genes, which encode four nonreceptor tyrosine kinases, all of which are expressed in the hippocampus (Fig. 1) (14). The mutations were engineered by homologous recombination in mouse em- bryonic stem cells and resulted in no detect- able Src, Fyn, or Yes protein and in a truncation in the COOH-terminal region of Abl."
Gene products: Fyn

Annotated activities:
1. activity of Fyn [knockout, patch-clamp recording: PMID 1361685]
   part of: modulation of chemical synaptic transmission (occurs in Schaffer collateral - CA1 synapse) [PMID 1361685]